Transport, Outer Membrane Porin in Escherichia coli DH1 (part 1 of 2)
Subsystem of iECDH1ME8569_1439, a genome-scale metabolic model of Escherichia coli DH1. It holds 289 reactions and 11 genes.
The model file names no subsystems; reactions are grouped by the subsystem or pathway that their identifiers have in BiGG, VMH, KEGG or MetaCyc, so a group may be only a fragment of its pathway.

1. (R)-Propane-1,2-diol transport via diffusion (extracellular to periplasm) (12PPDRtex)
   (R)-Propane-1,2-diol [extracellular space] <=> (R)-Propane-1,2-diol [periplasm]
   Genes: phoE or ompF or ompN or ompC
   MetaNetX MNXR94683

2. (S)-Propane-1,2-diol transport via diffusion (extracellular to periplasm) (12PPDStex)
   (S)-Propane-1,2-diol [extracellular space] <=> (S)-Propane-1,2-diol [periplasm]
   Genes: phoE or ompF or ompN or ompC
   MetaNetX MNXR94684

3. 23cAMP transport via diffusion (extracellular to periplasm) (23CAMPtex)
   2',3'-Cyclic AMP [extracellular space] <=> 2',3'-Cyclic AMP [periplasm]
   Genes: phoE or ompF or ompN or ompC
   MetaNetX MNXR94718

4. 23cCMP transport via diffusion (extracellular to periplasm) (23CCMPtex)
   2',3'-Cyclic CMP [extracellular space] <=> 2',3'-Cyclic CMP [periplasm]
   Genes: phoE or ompF or ompN or ompC
   MetaNetX MNXR94720

5. 23cGMP transport via diffusion (extracellular to periplasm) (23CGMPtex)
   2',3'-Cyclic GMP [extracellular space] <=> 2',3'-Cyclic GMP [periplasm]
   Genes: phoE or ompF or ompN or ompC
   MetaNetX MNXR94721

6. 23cUMP transport via diffusion (extracellular to periplasm) (23CUMPtex)
   2',3'-Cyclic UMP [extracellular space] <=> 2',3'-Cyclic UMP [periplasm]
   Genes: phoE or ompF or ompN or ompC
   MetaNetX MNXR94726

7. 2,3-diaminopropionate transport via diffusion (23DAPPAtex)
   2,3-diaminopropionate [extracellular space] <=> 2,3-diaminopropionate [periplasm]
   Genes: phoE or ompF or ompN or ompC
   MetaNetX MNXR94728

8. Meso-2,6-Diaminoheptanedioate transport via diffusion (extracellular to periplasm) (26DAHtex)
   Meso-2,6-Diaminoheptanedioate [extracellular space] <=> Meso-2,6-Diaminoheptanedioate [periplasm]
   Genes: phoE or ompF or ompN or ompC
   MetaNetX MNXR94741

9. Dihydroxyphenylacetaldehyde transport via diffusion (extracellular to periplasm) (34dhpactex)
   3,4-Dihydroxyphenylacetaldehyde [extracellular space] <=> 3,4-Dihydroxyphenylacetaldehyde [periplasm]
   Genes: phoE or ompF or ompN or ompC
   MetaNetX MNXR94848

10. 3AMP transport via diffusion (extracellular to periplasm) (3AMPtex)
   3 AMP [extracellular space] <=> 3 AMP [periplasm]
   Genes: phoE or ompF or ompN or ompC
   MetaNetX MNXR94857

11. LalaDgluMdap (tripeptide) transport via diffusion (extracellular to periplasm) (3PEPTtex)
   L-alanine-D-glutamate-meso-2,6-diaminoheptanedioate [extracellular space] <=> L-alanine-D-glutamate-meso-2,6-diaminoheptanedioate [periplasm]
   Genes: phoE or ompF or ompN or ompC
   MetaNetX MNXR94971

12. 3CMP transport via diffusion (extracellular to periplasm) (3CMPtex)
   3 CMP [extracellular space] <=> 3 CMP [periplasm]
   Genes: phoE or ompF or ompN or ompC
   MetaNetX MNXR94861

13. 3GMP transport via diffusion (extracellular to periplasm) (3GMPtex)
   Guanosine 3 phosphate [extracellular space] <=> Guanosine 3 phosphate [periplasm]
   Genes: ompF or ompN or ompC or phoE
   MetaNetX MNXR94868

14. 3UMP transport via diffusion (extracellular to periplasm) (3UMPtex)
   3 UMP [extracellular space] <=> 3 UMP [periplasm]
   Genes: phoE or ompF or ompN or ompC
   MetaNetX MNXR94983

15. 4-hydroxyphenylacetaldehyde transport via diffusion (extracellular to periplasm) (4HOXPACDtex)
   4-Hydroxyphenylacetaldehyde [extracellular space] <=> 4-Hydroxyphenylacetaldehyde [periplasm]
   Genes: phoE or ompF or ompN or ompC
   MetaNetX MNXR95017

16. LalaDgluMdapDala (pentapeptide) transport via diffusion (extracellular to periplasm) (4PEPTtex)
   L-alanine-D-glutamate-meso-2,6-diaminoheptanedioate-D-alanine [extracellular space] <=> L-alanine-D-glutamate-meso-2,6-diaminoheptanedioate-D-alanine [periplasm]
   Genes: phoE or ompF or ompN or ompC
   MetaNetX MNXR95051

17. 5-Dehydro-D-gluconate transport via diffusion (extracellular to periplasm) (5DGLCNtex)
   5-Dehydro-D-gluconate [extracellular space] <=> 5-Dehydro-D-gluconate [periplasm]
   Genes: phoE or ompF or ompC or ompN
   MetaNetX MNXR95067

18. 5-Methylthio-D-ribose transport via proton diffusion (extracellular to periplasm) (5MTRtex)
   5-Methylthio-D-ribose [extracellular space] <=> 5-Methylthio-D-ribose [periplasm]
   Genes: ompN or ompF or ompC or phoE
   Rhea 34955, 34958; MetaNetX MNXR95091

19. 3-hydroxypropionate transport via diffusion (extracellular to periplasm) (3HPPtex)
   3-Hydroxypropanoate [extracellular space] <=> 3-Hydroxypropanoate [periplasm]
   Genes: ompN or ompF or ompC or phoE
   Rhea 34951, 34953; MetaNetX MNXR94904

20. N-acetyl-D-mannosamine transport via diffusion (extracellular to periplasm) (ACMANAtex)
   N-Acetyl-D-mannosamine [extracellular space] <=> N-Acetyl-D-mannosamine [periplasm]
   Genes: phoE or ompF or ompN or ompC
   MetaNetX MNXR95277

21. 4-aminobutyrate transport via diffusion (extracellular to periplasm) (ABUTtex)
   4-Aminobutanoate [extracellular space] <=> 4-Aminobutanoate [periplasm]
   Genes: phoE or ompF or ompN or ompC
   Rhea 35035, 35036; MetaNetX MNXR94993

22. N-acetylmuramate transport via diffusion (extracellular to periplasm) (ACMUMtex)
   N-Acetylmuramate [extracellular space] => N-Acetylmuramate [periplasm]
   Genes: phoE or ompF or ompN or ompC
   MetaNetX MNXR95279

23. Acetoacetate transport via diffusion (extracellular to periplasm) (ACACtex)
   Acetoacetate [extracellular space] <=> Acetoacetate [periplasm]
   Genes: phoE or ompF or ompN or ompC
   Rhea 29753, 29752; MetaNetX MNXR95208

24. Acetaldehyde transport via diffusion (extracellular to periplasm) (ACALDtex)
   Acetaldehyde [extracellular space] <=> Acetaldehyde [periplasm]
   Genes: phoE or ompF or ompN or ompC
   MetaNetX MNXR95212

25. N-acetyl-D-galactosamine 1-phosphate transport via diffusion (extracellular to periplasm) (ACGAL1Ptex)
   N-Acetyl-D-galactosamine 1-phosphate [extracellular space] <=> N-Acetyl-D-galactosamine 1-phosphate [periplasm]
   Genes: phoE or ompF or ompN or ompC
   MetaNetX MNXR95234

26. N-acetyl-D-galactosamine transport via diffusion (extracellular to periplasm) (ACGALtex)
   N-Acetyl-D-galactosamine [extracellular space] <=> N-Acetyl-D-galactosamine [periplasm]
   Genes: phoE or ompF or ompN or ompC
   MetaNetX MNXR95244

27. N-acetyl-D-glucosamine 1-phosphate transport via diffusion (extracellular to periplasm) (ACGAM1Ptex)
   N-Acetyl-D-glucosamine 1-phosphate [extracellular space] <=> N-Acetyl-D-glucosamine 1-phosphate [periplasm]
   Genes: phoE or ompF or ompN or ompC
   MetaNetX MNXR95246

28. N-Acetyl-D-glucosamine transport via diffusion (extracellular to periplasm) (ACGAtex)
   N-Acetyl-D-glucosamine [extracellular space] <=> N-Acetyl-D-glucosamine [periplasm]
   Genes: phoE or ompF or ompN or ompC
   MetaNetX MNXR95252

29. O-Acetyl-L-serine transport via diffusion (extracellular to periplasm) (ACSERtex)
   O-Acetyl-L-serine [extracellular space] <=> O-Acetyl-L-serine [periplasm]
   Genes: ompN or ompC or phoE or ompF
   Rhea 29659, 29660; MetaNetX MNXR95416

30. Acetate transport via diffusion (extracellular to periplasm) (ACtex)
   Acetate [extracellular space] <=> Acetate [periplasm]
   Genes: phoE or ompF or ompN or ompC
   Rhea 27817, 27814; MetaNetX MNXR95431

31. Adenine transport via diffusion (extracellular to periplasm) (ADEtex)
   Adenine [extracellular space] <=> Adenine [periplasm]
   Genes: phoE or ompF or ompN or ompC
   MetaNetX MNXR95445

32. GlcNAc-anhMurNAc transport via diffusion (extracellular to periplasm) (ANHGMtex)
   N-Acetyl-D-glucosamine(anhydrous)N-Acetylmuramic acid [extracellular space] <=> N-Acetyl-D-glucosamine(anhydrous)N-Acetylmuramic acid [periplasm]
   Genes: phoE or ompF or ompN or ompC
   MetaNetX MNXR95839

33. D-alanyl-D-alanine (DalaDala) transport via diffusion (extracellular to periplasm) (ALAALAtex)
   D-Alanyl-D-alanine [extracellular space] <=> D-Alanyl-D-alanine [periplasm]
   Genes: phoE or ompF or ompN or ompC
   MetaNetX MNXR95679

34. L-alanine transport via diffusion (extracellular to periplasm) (ALAtex)
   L-Alanine [extracellular space] <=> L-Alanine [periplasm]
   Genes: phoE or ompF or ompN or ompC
   MetaNetX MNXR95706

35. Allantoin transport via diffusion (extracellular to periplasm) (ALLTNtex)
   Allantoin [extracellular space] <=> Allantoin [periplasm]
   Genes: phoE or ompF or ompN or ompC
   MetaNetX MNXR95771

36. Allose transport via diffusion (extracellular to periplasm) (ALLtex)
   D-Allose [extracellular space] <=> D-Allose [periplasm]
   Genes: phoE or ompF or ompN or ompC
   MetaNetX MNXR95776

37. Arbutin transport via diffusion (extracellular to periplasm) (ARBTtex)
   Arbutin [extracellular space] => Arbutin [periplasm]
   Genes: ompC or ompN or phoE or ompF
   Rhea 35024, 35025; MetaNetX MNXR95933

38. L-arabinose transport via diffusion (extracellular to periplasm) (ARBtex)
   L-Arabinose [extracellular space] <=> L-Arabinose [periplasm]
   Genes: phoE or ompF or ompN or ompC
   MetaNetX MNXR95913

39. AMP transport via diffusion (extracellular to periplasm) (AMPtex)
   AMP [extracellular space] <=> AMP [periplasm]
   Genes: ompC or ompF or ompN or phoE
   MetaNetX MNXR95830

40. L-ascorbate transport via diffusion (extracellular to periplasm) (ASCBtex)
   L-Ascorbate [extracellular space] <=> L-Ascorbate [periplasm]
   Genes: phoE or ompF or ompN or ompC
   MetaNetX MNXR138070

41. L-arginine transport via diffusion (extracellular to periplasm) (ARGtex)
   L-Arginine [extracellular space] <=> L-Arginine [periplasm]
   Genes: phoE or ompF or ompN or ompC
   Rhea 32145, 32143; MetaNetX MNXR95951

42. L-asparagine transport via diffusion (extracellular to periplasm) (ASNtex)
   L-Asparagine [extracellular space] <=> L-Asparagine [periplasm]
   Genes: phoE or ompF or ompN or ompC
   MetaNetX MNXR96069

43. Biotin transport via diffusion (extracellular to periplasm) (BTNtex)
   Biotin [extracellular space] <=> Biotin [periplasm]
   Genes: ompC or ompN or phoE or ompF
   Rhea 28459, 28461; MetaNetX MNXR96333

44. Arsenite transport via diffusion (extracellular to periplasm) (ASO3tex)
   Arsenite [extracellular space] <=> Arsenite [periplasm]
   Genes: phoE or ompF or ompN or ompC
   MetaNetX MNXR96073

45. Butanesulfonate transport via diffusion (extracellular to periplasm) (BUTSO3tex)
   Butanesulfonate [extracellular space] <=> Butanesulfonate [periplasm]
   Genes: phoE or ompF or ompN or ompC
   MetaNetX MNXR96351

46. Butyrate transport via diffusion (extracellular to periplasm) (BUTtex)
   Butyrate (n-C4:0) [extracellular space] <=> Butyrate (n-C4:0) [periplasm]
   Genes: phoE or ompF or ompN or ompC
   MetaNetX MNXR96352

47. Calcium (Ca+2) transport via diffusion (extracellular to periplasm) (CA2tex), EC 3.6.3.8
   Calcium [extracellular space] <=> Calcium [periplasm]
   Genes: phoE or ompF or ompN or ompC
   Rhea 29671, 29674; MetaNetX MNXR96436

48. L-aspartate transport via diffusion (extracellular to periplasm) (ASPtex)
   L-Aspartate [extracellular space] <=> L-Aspartate [periplasm]
   Genes: phoE or ompF or ompN or ompC
   MetaNetX MNXR96107

49. Beta-alanine transport via diffusion (extracellular to periplasm) (BALAtex)
   Beta-Alanine [extracellular space] <=> Beta-Alanine [periplasm]
   Genes: phoE or ompF or ompN or ompC
   MetaNetX MNXR95682

50. Cadmium (Cd+2) transport via diffusion (extracellular to periplasm) (CD2tex)
   Cadmium [extracellular space] <=> Cadmium [periplasm]
   Genes: phoE or ompF or ompN or ompC
   Rhea 28709, 28708; MetaNetX MNXR96499

51. L-Cysteinylglycine transport via diffusion (extracellular to periplasm) (CGLYtex)
   Cys Gly [extracellular space] <=> Cys Gly [periplasm]
   Genes: phoE or ompF or ompN or ompC
   MetaNetX MNXR96658

52. Choline transport via diffusion (extracellular to periplasm) (CHLtex)
   Choline [extracellular space] <=> Choline [periplasm]
   Genes: phoE or ompF or ompN or ompC
   Rhea 32753, 32754; MetaNetX MNXR96693

53. Chitobiose transport via diffusion (extracellular to periplasm) (CHTBStex)
   N,N'-diacetylchitobiose [extracellular space] <=> N,N'-diacetylchitobiose [periplasm]
   Genes: ompC or ompF or ompN or phoE
   MetaNetX MNXR138171

54. Citrate transport via diffusion (extracellular to periplasm) (CITtex)
   Citrate [extracellular space] <=> Citrate [periplasm]
   Genes: phoE or ompF or ompN or ompC
   Rhea 33184, 33186; MetaNetX MNXR96756

55. Chloride (Cl-1) transport via diffusion (extracellular to periplasm) (CLtex)
   Chloride [extracellular space] <=> Chloride [periplasm]
   Genes: phoE or ompF or ompN or ompC
   Rhea 29823, 29824; MetaNetX MNXR96797

56. D-carnitine transport via diffusion (extracellular to periplasm) (CRNDtex)
   D-Carnitine [extracellular space] <=> D-Carnitine [periplasm]
   Genes: ompN or ompC or ompF or phoE
   Rhea 35067, 35068; MetaNetX MNXR96904

57. CMP transport via diffusion (extracellular to periplasm) (CMPtex)
   CMP [extracellular space] <=> CMP [periplasm]
   Genes: phoE or ompF or ompN or ompC
   MetaNetX MNXR96806

58. Chloramphenicol transport via diffusion (extracellular to periplasm) (CMtex)
   Chloramphenicol [extracellular space] <=> Chloramphenicol [periplasm]
   Genes: ompN or ompC or ompF or phoE
   Rhea 35288, 35290; MetaNetX MNXR96808

59. CO2 transport via diffusion (extracellular to periplasm) (CO2tex)
   CO2 [extracellular space] <=> CO2 [periplasm]
   Genes: phoE or ompF or ompN or ompC
   MetaNetX MNXR96810

60. L-carnitine transport via diffusion (extracellular to periplasm) (CRNtex)
   L-Carnitine [extracellular space] <=> L-Carnitine [periplasm]
   Genes: phoE or ompF or ompN or ompC
   Rhea 34962, 34960; MetaNetX MNXR96906

61. Agmatine transport via diffusion (extracellular to periplasm) (AGMtex)
   Agmatine [extracellular space] <=> Agmatine [periplasm]
   Genes: phoE or ompF or ompN or ompC
   MetaNetX MNXR95556

62. Cytosine transport via diffusion (extracellular to periplasm) (CSNtex)
   Cytosine [extracellular space] <=> Cytosine [periplasm]
   Genes: phoE or ompF or ompN or ompC
   MetaNetX MNXR96928

63. Cobalt (Co+2) transport via diffusion (extracellular to periplasm) (COBALT2tex)
   Co2+ [extracellular space] <=> Co2+ [periplasm]
   Genes: phoE or ompF or ompN or ompC
   Rhea 28579, 28580; MetaNetX MNXR96821

64. Cyanide transport via diffusion (extracellular to periplasm) (CYANtex)
   Hydrogen cyanide [extracellular space] <=> Hydrogen cyanide [periplasm]
   Genes: phoE or ompF or ompN or ompC
   MetaNetX MNXR96957

65. Cyanate transport via diffusion (extracellular to periplasm) (CYNTtex)
   Cyanate [extracellular space] <=> Cyanate [periplasm]
   Genes: phoE or ompF or ompN or ompC
   MetaNetX MNXR96963

66. Copper (Cu+2) transport via diffusion (extracellular to periplasm) (CU2tex)
   Copper [extracellular space] <=> Copper [periplasm]
   Genes: ompC or phoE or ompF or ompN
   Rhea 28705, 28706; MetaNetX MNXR96951

67. Copper (Cu+1) transport via diffusion (extracellular to periplasm) (CUtex)
   Cu+ [extracellular space] <=> Cu+ [periplasm]
   Genes: phoE or ompF or ompN or ompC
   MetaNetX MNXR96954

68. D-cysteine transport via diffusion (extracellular to periplasm) (CYSDtex)
   D-Cysteine [extracellular space] <=> D-Cysteine [periplasm]
   Genes: phoE or ompF or ompN or ompC
   MetaNetX MNXR96997

69. L-cysteine transport via diffusion (extracellular to periplasm) (CYStex)
   L-Cysteine [extracellular space] <=> L-Cysteine [periplasm]
   Genes: phoE or ompF or ompN or ompC
   Rhea 29655, 29656; MetaNetX MNXR97029

70. Decanoate transport via diffusion (extracellular to periplasm) (DCAtex)
   Decanoate (n-C10:0) [extracellular space] <=> Decanoate (n-C10:0) [periplasm]
   Genes: phoE or ompF or ompN or ompC
   MetaNetX MNXR97181

71. DCMP transport via diffusion (extracellular to periplasm) (DCMPtex)
   DCMP [extracellular space] <=> DCMP [periplasm]
   Genes: phoE or ompF or ompN or ompC
   MetaNetX MNXR97186

72. Cytidine transport via diffusion (extracellular to periplasm) (CYTDtex)
   Cytidine [extracellular space] <=> Cytidine [periplasm]
   Genes: phoE or ompF or ompN or ompC
   MetaNetX MNXR97043

73. D-lactate transport via diffusion (extracellular to periplasm) (D_LACtex)
   D-Lactate [extracellular space] <=> D-Lactate [periplasm]
   Genes: phoE or ompF or ompN or ompC
   MetaNetX MNXR97840

74. 2-dehydro-3-deoxy-D-gluconate transport via diffusion (extracellular to periplasm) (DDGLCNtex)
   2-Dehydro-3-deoxy-D-gluconate [extracellular space] <=> 2-Dehydro-3-deoxy-D-gluconate [periplasm]
   Genes: ompF or ompN or ompC or phoE
   MetaNetX MNXR138208

75. DGMP transport via diffusion (extracellular to periplasm) (DGMPtex)
   DGMP [extracellular space] <=> DGMP [periplasm]
   Genes: phoE or ompF or ompN or ompC
   MetaNetX MNXR97322

76. Deoxyguanosine transport via diffusion (extracellular to periplasm) (DGSNtex)
   Deoxyguanosine [extracellular space] <=> Deoxyguanosine [periplasm]
   Genes: phoE or ompF or ompN or ompC
   MetaNetX MNXR97324

77. Dihydroxyacetone transport via diffusion (extracellular to periplasm) (DHAtex)
   Dihydroxyacetone [extracellular space] <=> Dihydroxyacetone [periplasm]
   Genes: phoE or ompF or ompN or ompC
   MetaNetX MNXR97367

78. D-Alanine transport via diffusion (extracellular to periplasm) (DALAtex)
   D-Alanine [extracellular space] <=> D-Alanine [periplasm]
   Genes: phoE or ompF or ompN or ompC
   MetaNetX MNXR95702

79. DAMP transport via diffusion (extracellular to periplasm) (DAMPtex)
   DAMP [extracellular space] <=> DAMP [periplasm]
   Genes: phoE or ompF or ompN or ompC
   MetaNetX MNXR97136

80. 1,5-Diaminopentane transport via diffusion (extracellular to periplasm) (DAPtex)
   1,5-Diaminopentane [extracellular space] <=> 1,5-Diaminopentane [periplasm]
   Genes: phoE or ompF or ompN or ompC
   MetaNetX MNXR97147

81. DIMP transport via diffusion (extracellular to periplasm) (DIMPtex)
   DIMP C10H12N4O7P [extracellular space] <=> DIMP C10H12N4O7P [periplasm]
   Genes: phoE or ompF or ompN or ompC
   MetaNetX MNXR97463

82. Deoxyinosine transport via diffusion (extracellular to periplasm) (DINStex)
   Deoxyinosine [extracellular space] <=> Deoxyinosine [periplasm]
   Genes: phoE or ompF or ompN or ompC
   MetaNetX MNXR97466

83. Dimethyl sulfoxide transport via diffusion (extracellular to periplasm) (DMSOtex)
   Dimethyl sulfoxide [extracellular space] <=> Dimethyl sulfoxide [periplasm]
   Genes: phoE or ompF or ompN or ompC
   Rhea 29700, 29701; MetaNetX MNXR97533

84. Dimethyl sulfide transport via diffusion (extracellular to periplasm) (DMStex)
   Dimethyl sulfide [extracellular space] <=> Dimethyl sulfide [periplasm]
   Genes: phoE or ompF or ompN or ompC
   MetaNetX MNXR97534

85. Dopamine transport via diffusion (extracellular to periplasm) (DOPAtex)
   Dopamine [extracellular space] <=> Dopamine [periplasm]
   Genes: phoE or ompF or ompN or ompC
   MetaNetX MNXR97758

86. Doxorubicin transport via diffusion (extracellular to periplasm) (DOXRBCNtex)
   Doxorubicin [extracellular space] <=> Doxorubicin [periplasm]
   Genes: ompN or ompC or ompF or phoE
   Rhea 35079, 35081; MetaNetX MNXR97760

87. Alpha-ketoglutarate transport via diffusion (extracellular to periplasm) (AKGtex)
   2-Oxoglutarate [extracellular space] <=> 2-Oxoglutarate [periplasm]
   Genes: phoE or ompF or ompN or ompC
   MetaNetX MNXR95663

88. D-serine transport via diffusion (extracellular to periplasm) (DSERtex)
   D-Serine [extracellular space] <=> D-Serine [periplasm]
   Genes: phoE or ompF or ompN or ompC
   Rhea 29457, 29456; MetaNetX MNXR97799

89. DTMP transport via diffusion (extracellular to periplasm) (DTMPtex)
   DTMP [extracellular space] <=> DTMP [periplasm]
   Genes: phoE or ompF or ompN or ompC
   MetaNetX MNXR97806

90. DUMP transport via diffusion (extracellular to periplasm) (DUMPtex)
   DUMP [extracellular space] <=> DUMP [periplasm]
   Genes: phoE or ompF or ompN or ompC
   MetaNetX MNXR97813

91. Ethanolamine transport via diffusion (extracellular) (ETHAtex)
   Ethanolamine [extracellular space] <=> Ethanolamine [periplasm]
   Genes: phoE or ompF or ompN or ompC
   Rhea 32750, 32749; MetaNetX MNXR97974

92. Ethanesulfonate transport via diffusion (extracellular to periplasm) (ETHSO3tex)
   Ethanesulfonate [extracellular space] <=> Ethanesulfonate [periplasm]
   Genes: phoE or ompF or ompN or ompC
   MetaNetX MNXR97978

93. Ethanol transport via diffusion (extracellular to periplasm) (ETOHtex)
   Ethanol [extracellular space] <=> Ethanol [periplasm]
   Genes: phoE or ompF or ompN or ompC
   Rhea 35269, 35267; MetaNetX MNXR97980

94. Fructose 6-phosphate transport via diffusion (extracellular to periplasm) (F6Ptex)
   D-Fructose 6-phosphate [extracellular space] <=> D-Fructose 6-phosphate [periplasm]
   Genes: phoE or ompF or ompN or ompC
   MetaNetX MNXR99076

95. Formate transport via diffusion (extracellular to periplasm) (FORtex)
   Formate [extracellular space] <=> Formate [periplasm]
   Genes: phoE or ompF or ompN or ompC
   Rhea 29681, 29680; MetaNetX MNXR99620

96. Formaldehyde transport via diffusion (extracellular to periplasm) (FALDtex)
   Formaldehyde [extracellular space] <=> Formaldehyde [periplasm]
   Genes: phoE or ompF or ompN or ompC
   MetaNetX MNXR99238

97. Fructoselysine transporter via diffusion (extracellular) (FRULYStex)
   Fructoselysine [extracellular space] <=> Fructoselysine [periplasm]
   Genes: phoE or ompF or ompN or ompC
   Rhea 28457, 28455; MetaNetX MNXR99657

98. D-fructuronate transport via diffusion (extracellular) (FRUURtex)
   D-Fructuronate [extracellular space] <=> D-Fructuronate [periplasm]
   Genes: phoE or ompF or ompN or ompC
   MetaNetX MNXR99659

99. D-fructose transport via diffusion (extracellular to periplasm) (FRUtex)
   D-Fructose [extracellular space] <=> D-Fructose [periplasm]
   Genes: phoE or ompF or ompN or ompC
   MetaNetX MNXR99663

100. L-fucose transport via diffusion (extracellular to periplasm) (FUCtex)
   L-Fucose [extracellular space] <=> L-Fucose [periplasm]
   Genes: phoE or ompF or ompN or ompC
   MetaNetX MNXR99704

101. Fumarate transport via diffusion (extracellular to periplasm) (FUMtex)
   Fumarate [extracellular space] <=> Fumarate [periplasm]
   Genes: phoE or ompF or ompN or ompC
   MetaNetX MNXR99715

102. Fusidic acid transport via diffusion (extracellular to periplasm) (FUSAtex)
   Fusidic acid [extracellular space] <=> Fusidic acid [periplasm]
   Genes: ompN or ompC or ompF or phoE
   Rhea 35106, 35105; MetaNetX MNXR99717

103. Glucose 6-phosphate transport via diffusion (extracellular to periplasm) (G6Ptex)
   D-Glucose 6-phosphate [extracellular space] <=> D-Glucose 6-phosphate [periplasm]
   Genes: phoE or ompF or ompN or ompC
   MetaNetX MNXR99915

104. D-galactose 1-phosphate transport via diffusion (extracellular to periplasm) (GAL1Ptex)
   Alpha-D-Galactose 1-phosphate [extracellular space] <=> Alpha-D-Galactose 1-phosphate [periplasm]
   Genes: phoE or ompF or ompN or ompC
   MetaNetX MNXR99923

105. D-glucose 1-phosphate transport via diffusion (G1Ptex)
   D-Glucose 1-phosphate [extracellular space] <=> D-Glucose 1-phosphate [periplasm]
   Genes: phoE or ompF or ompN or ompC
   MetaNetX MNXR99849

106. Beta D-galactose transport via diffusion (extracellular to periplasm) (GALBDtex)
   Beta D-Galactose [extracellular space] <=> Beta D-Galactose [periplasm]
   Genes: phoE or ompF or ompN or ompC
   MetaNetX MNXR99953

107. L-galactonate transport via diffusion (extracellular to periplasm) (GALCTNLtex)
   L-Galactonate [extracellular space] <=> L-Galactonate [periplasm]
   Genes: ompC or ompN or ompF or phoE
   MetaNetX MNXR99959

108. D-galactonate transport via diffusion (extracellular to periplasm) (GALCTNtex)
   D-Galactonate [extracellular space] <=> D-Galactonate [periplasm]
   Genes: phoE or ompF or ompN or ompC
   MetaNetX MNXR99961

109. D-galactarte transport via diffusion (extracellular to periplasm) (GALCTtex)
   D-Galactarate [extracellular space] <=> D-Galactarate [periplasm]
   Genes: phoE or ompF or ompN or ompC
   Rhea 28478, 28480; MetaNetX MNXR99963

110. Glycero-3-phosphocholine transport via diffusion (extracellular to periplasm) (G3PCtex)
   Sn-Glycero-3-phosphocholine [extracellular space] <=> Sn-Glycero-3-phosphocholine [periplasm]
   Genes: phoE or ompF or ompN or ompC
   Rhea 32912, 32911; MetaNetX MNXR99874

111. Galactitol transport via diffusion (extracellular to periplasm) (GALTtex)
   Galactitol [extracellular space] <=> Galactitol [periplasm]
   Genes: phoE or ompF or ompN or ompC
   Rhea 33146, 33144; MetaNetX MNXR100019

112. D-galacturonate transport via diffusion (extracellular to periplasm) (GALURtex)
   D-Galacturonate [extracellular space] <=> D-Galacturonate [periplasm]
   Genes: phoE or ompF or ompN or ompC
   MetaNetX MNXR100021

113. Glycero-3-phosphoethanolamine transport via diffusion (extracellular to periplasm) (G3PEtex)
   Sn-Glycero-3-phosphoethanolamine [extracellular space] <=> Sn-Glycero-3-phosphoethanolamine [periplasm]
   Genes: ompF or ompN or ompC or phoE
   MetaNetX MNXR99884

114. D-galactose transport via diffusion (extracellular to periplasm) (GALtex)
   D-Galactose [extracellular space] <=> D-Galactose [periplasm]
   Genes: phoE or ompF or ompN or ompC
   Rhea 34918, 34917; MetaNetX MNXR100025

115. D-glucosamine 6-phosphate transport via diffusion (extracellular to periplasm) (GAMAN6Ptex)
   D-Glucosamine 6-phosphate [extracellular space] <=> D-Glucosamine 6-phosphate [periplasm]
   Genes: phoE or ompF or ompN or ompC
   MetaNetX MNXR100031

116. Glycerophoglycerol transport via diffusion (extracellular to periplasm) (G3PGtex)
   Glycerophosphoglycerol [extracellular space] <=> Glycerophosphoglycerol [periplasm]
   Genes: phoE or ompF or ompN or ompC
   MetaNetX MNXR99886

117. Glycero-3-phospho-1-inositol transport via diffusion (extracellular to periplasm) (G3PItex)
   Sn-Glycero-3-phospho-1-inositol [extracellular space] <=> Sn-Glycero-3-phospho-1-inositol [periplasm]
   Genes: phoE or ompF or ompN or ompC
   Rhea 32918, 32917; MetaNetX MNXR99888

118. D-glucosamine transport via diffusion (extracellular to periplasm) (GAMtex)
   D-Glucosamine [extracellular space] <=> D-Glucosamine [periplasm]
   Genes: phoE or ompF or ompN or ompC
   MetaNetX MNXR100035

119. Glycerophosphserine transport via diffusion (extracellular to periplasm) (G3PStex)
   Glycerophosphoserine [extracellular space] <=> Glycerophosphoserine [periplasm]
   Genes: phoE or ompF or ompN or ompC
   MetaNetX MNXR99893

120. Gamma-butyrobetaine transport via diffusion (extracellular to periplasm) (GBBTNtex)
   Gamma-butyrobetaine [extracellular space] <=> Gamma-butyrobetaine [periplasm]
   Genes: phoE or ompF or ompN or ompC
   Rhea 32838, 32837; MetaNetX MNXR100053

121. GDP transport via diffusion (extracellular to periplasm) (GDPtex)
   GDP [extracellular space] <=> GDP [periplasm]
   Genes: ompN or ompC or ompF or phoE
   MetaNetX MNXR100096

122. Iron (II) transport via diffusion (extracellular to periplasm) (FE2tex)
   Fe2+ [extracellular space] <=> Fe2+ [periplasm]
   Genes: phoE or ompF or ompN or ompC
   Rhea 28488, 28487; MetaNetX MNXR99505

123. D-gluconate transport via diffusion (extracellular to periplasm) (GLCNtex)
   D-Gluconate [extracellular space] <=> D-Gluconate [periplasm]
   Genes: phoE or ompF or ompN or ompC
   MetaNetX MNXR100210

124. L-glutamate transport via diffusion (extracellular to periplasm) (GLUtex)
   L-Glutamate [extracellular space] <=> L-Glutamate [periplasm]
   Genes: phoE or ompF or ompN or ompC
   MetaNetX MNXR100301

125. Glyceraldehyde transport via diffusion (extracellular to periplasm) (GLYALDtex)
   D-Glyceraldehyde [extracellular space] <=> D-Glyceraldehyde [periplasm]
   Genes: phoE or ompF or ompN or ompC
   MetaNetX MNXR100311

126. D-glucarate transport via diffusion (extracellular to periplasm) (GLCRtex)
   D-Glucarate [extracellular space] <=> D-Glucarate [periplasm]
   Genes: phoE or ompF or ompN or ompC
   Rhea 28477, 28476; MetaNetX MNXR100222

127. Glycine betaine transport via diffusion (extracellular to periplasm) (GLYBtex)
   Glycine betaine [extracellular space] <=> Glycine betaine [periplasm]
   Genes: phoE or ompF or ompN or ompC
   Rhea 28945, 28944; MetaNetX MNXR100317

128. D-glucuronate 1-phosphate transport via diffusion (extracellular to periplasm) (GLCUR1Ptex)
   D-Glucuronate 1-phosphate [extracellular space] <=> D-Glucuronate 1-phosphate [periplasm]
   Genes: phoE or ompF or ompN or ompC
   MetaNetX MNXR100231

129. Glycerol-2-phosphate transport via diffusion (extracellular to periplasm) (GLYC2Ptex)
   Glycerol 2-phosphate [extracellular space] <=> Glycerol 2-phosphate [periplasm]
   Genes: ompC or phoE or ompF or ompN
   MetaNetX MNXR100319

130. Glycerol-3-phosphate transport via diffusion (extracellular to periplasm) (GLYC3Ptex)
   Glycerol 3-phosphate [extracellular space] <=> Glycerol 3-phosphate [periplasm]
   Genes: phoE or ompF or ompN or ompC
   Rhea 34969, 34967; MetaNetX MNXR100308

131. D-glucuronat transport via diffusion (extracellular to periplasm) (GLCURtex)
   D-Glucuronate [extracellular space] <=> D-Glucuronate [periplasm]
   Genes: phoE or ompF or ompN or ompC
   MetaNetX MNXR100235

132. Glucose transport via diffusion (extracellular to periplasm) (GLCtex_copy1)
   D-Glucose [extracellular space] <=> D-Glucose [periplasm]
   Genes: phoE or ompF or ompN or ompC
   MetaNetX MNXR100188

133. D-glycerate transport via diffusion (extracellular to periplasm) (GLYCAtex)
   (R)-Glycerate [extracellular space] <=> (R)-Glycerate [periplasm]
   Genes: phoE or ompF or ompN or ompC
   MetaNetX MNXR100323

134. Glycolate transport via diffusion (extracellular to periplasm) (GLYCLTtex)
   Glycolate [extracellular space] <=> Glycolate [periplasm]
   Genes: phoE or ompF or ompN or ompC
   Rhea 29448, 29450; MetaNetX MNXR100333

135. L-glutamine transport via diffusion (extracellular to periplasm) (GLNtex)
   L-Glutamine [extracellular space] <=> L-Glutamine [periplasm]
   Genes: phoE or ompF or ompN or ompC
   MetaNetX MNXR100259

136. Glycerol transport via diffusion (extracellular to periplasm) (GLYCtex)
   Glycerol [extracellular space] <=> Glycerol [periplasm]
   Genes: phoE or ompF or ompN or ompC
   Rhea 29676, 29678; MetaNetX MNXR100343

137. Glycine transport via diffusion (extracellular to periplasm) (GLYtex)
   Glycine [extracellular space] <=> Glycine [periplasm]
   Genes: phoE or ompF or ompN or ompC
   MetaNetX MNXR100371

138. GMP transport via diffusion (extracellular to periplasm) (GMPtex)
   GMP [extracellular space] <=> GMP [periplasm]
   Genes: ompN or ompC or phoE or ompF
   MetaNetX MNXR100386

139. H2s transport via diffusion (extracellular to periplasm) (H2Stex)
   Hydrogen sulfide [extracellular space] <=> Hydrogen sulfide [periplasm]
   Genes: phoE or ompF or ompN or ompC
   MetaNetX MNXR100494

140. Hydrogen transport via diffusion (extracellular to periplasm) (H2tex)
   Hydrogen [extracellular space] <=> Hydrogen [periplasm]
   Genes: phoE or ompF or ompN or ompC
   MetaNetX MNXR100495

141. Guanosine transport via diffusion (extracellular to periplasm) (GSNtex)
   Guanosine [extracellular space] <=> Guanosine [periplasm]
   Genes: phoE or ompF or ompN or ompC
   MetaNetX MNXR100433

142. Glutathione (ox) transport via diffusion (extracellular to periplasm) (GTHOXtex)
   Oxidized glutathione [extracellular space] <=> Oxidized glutathione [periplasm]
   Genes: phoE or ompF or ompN or ompC
   MetaNetX MNXR100443

143. 3-hydroxycinnamic acid transport via diffusion (extracellular to periplasm) (HCINNMtex)
   3-hydroxycinnamic acid [extracellular space] <=> 3-hydroxycinnamic acid [periplasm]
   Genes: phoE or ompF or ompN or ompC
   MetaNetX MNXR100571

144. Glutathione transport via diffusion (extracellular to periplasm) (GTHRDtex)
   Reduced glutathione [extracellular space] <=> Reduced glutathione [periplasm]
   Genes: phoE or ompF or ompN or ompC
   MetaNetX MNXR100449